Reaction: CO2 (MNXM13) + O-(S-3-oxohexanoylpantetheine-4'-phosphoryl)-L-serine residue (MNXM728606) + a soluble [acyl-carrier protein] (MNXM740695) = H(+) (MNXM1) + O-(S-butanoylpantetheine-4'-phosphoryl)-L-serine residue (MNXM728733) + a malonyl-[acp] (MNXM731939)
Mass and charge balanced.
Compounds:
- CO2 (MNXM13; chebi:16526), CO2, charge 0, SMILES O=C=O
- O-(S-3-oxohexanoylpantetheine-4'-phosphoryl)-L-serine residue (MNXM728606; chebi:78456), C20H33N3O10PS*2, charge -1, SMILES [*]N[C@@H](COP(=O)([O-])OCC(C)(C)[C@@H](O)C(=O)NCCC(=O)NCCSC(=O)CC(=O)CCC)C([*])=O
- a soluble [acyl-carrier protein] (MNXM740695; metacycM:ACP), C14H25N3O8PS*2, charge -1, SMILES [*]N[C@@H](COP(=O)([O-])OCC(C)(C)[C@@H](O)C(=O)NCCC(=O)NCCS)C([*])=O
- H(+) (MNXM1; mnx:PROTON), H, charge 1, SMILES [H+]
- O-(S-butanoylpantetheine-4'-phosphoryl)-L-serine residue (MNXM728733; chebi:78454), C18H31N3O9PS*2, charge -1, SMILES [*]N[C@@H](COP(=O)([O-])OCC(C)(C)[C@@H](O)C(=O)NCCC(=O)NCCSC(=O)CCC)C([*])=O
- a malonyl-[acp] (MNXM731939; metacycM:MALONYL-ACP), C17H26N3O11PS*2, charge -2, SMILES [*]N[C@@H](COP(=O)([O-])OCC(C)(C)[C@@H](O)C(=O)NCCC(=O)NCCSC(=O)CC(=O)[O-])C([*])=O

The same reaction in each source database:
- MetaCyc: a butanoyl-[acp] + a malonyl-[acp] + H+ => a 3-oxohexanoyl-[acp] + CO2 + a soluble [acyl-carrier protein]

Names: 3-oxo-hexanoyl-[acyl-carrier protein] synthase; beta-ketoacyl-[acyl-carrier-protein] synthase II; beta-ketoacyl-[acyl-carrier-protein] synthase I
EC numbers: 2.3.1.179 (beta-ketoacyl-[acyl-carrier-protein] synthase II); 2.3.1.41 (beta-ketoacyl-[acyl-carrier-protein] synthase I)
Source identifiers: MetaCyc RXN-9516
MetaNetX MNXR149051
